Reaction: Periplasmic lipopolysaccharide group O:35 with a short O antigen polysaccharide [side 1] = Periplasmic lipopolysaccharide group O:35 with a short O antigen polysaccharide [side 2]
Mass and charge balanced. Transport between compartments.
Compounds:
- Periplasmic lipopolysaccharide group O:35 with a short O antigen polysaccharide (MNXM1092112; biggM:LPS35_ST)

The same reaction in each source database:
- BiGG: Periplasmic lipopolysaccharide group O:35 with a short O antigen polysaccharide [model boundary] = Periplasmic lipopolysaccharide group O:35 with a short O antigen polysaccharide [extracellular]
- BiGG: Periplasmic lipopolysaccharide group O:35 with a short O antigen polysaccharide [extracellular] = Periplasmic lipopolysaccharide group O:35 with a short O antigen polysaccharide [periplasm]

Names: Lipopolysaccharide with a short O-antigenconsisting of 15 repeat unitsgroup O:35 export; Lipopolysaccharide with a short O-antigen consisting of 15 repeat units group O:35 lpt translocase via ATP binding cassette

Source identifiers: BiGG EX_LPS35_ST_e, BiGG LPS35TST
MetaNetX MNXR156498
